Nitric Acid
Rattus norvegicus, Comparative Toxicogenomics Database, MeSH D017942

Nitric Acid results in increased expression of protein:
- Acp5, Bglap (PMID 16436523)
